blood brain barrier disruption
Key event 1874, AOP-Wiki

Level of organisation: Cellular

Part of:
- Binding of Sars-CoV-2 spike protein to ACE 2 receptors expressed on pericytes leads to disseminated intravascular coagulation resulting in cerebrovascular disease (stroke) (AOP 395, as key event)